DCAF17: innate immunity interactions
Curated in InnateDB. Organism: Homo sapiens.

ZMAT3 interacts with DCAF17 (physical association). anti tag coimmunoprecipitation, epithelial cell, embryonic kidney cell line, PMID 26186194